Receptor: CD44
Organism: Homo sapiens
Protein name: CD44 antigen

Ligands in cell-cell communication lists:
SPP1 (Osteopontin): listed by Baccin 2019 (via LIANA), CellChatDB (via LIANA), CellChatDB v2, CellPhoneDB (via LIANA), CellTalkDB, Cellinker (via LIANA), ConnectomeDB2025, EMBRACE (via LIANA), ICELLNET (via LIANA), ICELLNET v2, LIANA consensus, LRdb, NicheNet v1, NicheNet v2, OmniPath ligrecextra, Ramilowski 2015, Raredon 2019, connectomeDB2020, iTALK; SPP1 signalling; secreted signaling; secreted ligand; literature supported; stimulation; Matrix (assorted); PMID 21907263, 8560266, 10657301, 12377945, 11825898, 39095854, 16713569, 20146103, 20549562
COL1A1 (Collagen alpha-1(I) chain): listed by Baccin 2019 (via LIANA), CellChatDB (via LIANA), CellChatDB v2, CellTalkDB, Cellinker (via LIANA), ConnectomeDB2025, EMBRACE (via LIANA), LIANA consensus, LRdb, NicheNet v1, NicheNet v2, OmniPath ligrecextra, Ramilowski 2015, connectomeDB2020, iTALK; COLLAGEN signalling; ecm-receptor; KEGG: hsa04512; secreted ligand; literature supported; predicted; stimulation; PMID 1730778, 16189514
FN1 (Fibronectin): listed by Baccin 2019 (via LIANA), CellChatDB (via LIANA), CellChatDB v2, CellTalkDB, Cellinker (via LIANA), ConnectomeDB2025, EMBRACE (via LIANA), LIANA consensus, LRdb, NicheNet v1, NicheNet v2, OmniPath ligrecextra, Ramilowski 2015, connectomeDB2020, iTALK; FN1 signalling; ecm-receptor; KEGG: hsa04512; secreted ligand; literature supported; stimulation; PMID 1730778
HBEGF (Proheparin-binding EGF-like growth factor): listed by Baccin 2019 (via LIANA), CellPhoneDB (via LIANA), CellTalkDB, Cellinker (via LIANA), ConnectomeDB2025, EMBRACE (via LIANA), LIANA consensus, LRdb, NicheNet v1, NicheNet v2, OmniPath ligrecextra, Qiao 2014, Ramilowski 2015, connectomeDB2020, iTALK; secreted ligand; literature supported; predicted; growth factor; PMID 7532176, 33961781
COL1A2 (Collagen alpha-2(I) chain): listed by Baccin 2019 (via LIANA), CellChatDB (via LIANA), CellChatDB v2, CellTalkDB, Cellinker (via LIANA), ConnectomeDB2025, EMBRACE (via LIANA), LIANA consensus, LRdb, NicheNet v2, OmniPath ligrecextra, Ramilowski 2015, connectomeDB2020, iTALK; COLLAGEN signalling; ecm-receptor; KEGG: hsa04512; secreted ligand; literature supported; stimulation; PMID 1730778
FGF2 (Fibroblast growth factor 2): listed by Baccin 2019 (via LIANA), CellPhoneDB (via LIANA), CellTalkDB, Cellinker (via LIANA), ConnectomeDB2025, EMBRACE (via LIANA), LIANA consensus, LRdb, NicheNet v1, NicheNet v2, OmniPath ligrecextra, Ramilowski 2015, connectomeDB2020, iTALK; secreted ligand; literature supported; predicted; growth factor; PMID 7532176
HGF (Hepatocyte growth factor): listed by Baccin 2019 (via LIANA), CellPhoneDB (via LIANA), CellTalkDB, Cellinker (via LIANA), ConnectomeDB2025, EMBRACE (via LIANA), LIANA consensus, LRdb, NicheNet v1, NicheNet v2, OmniPath ligrecextra, Ramilowski 2015, connectomeDB2020, iTALK; secreted ligand; literature supported; predicted; growth factor; PMID 10037743, 26181364
VCAN (Versican core protein): listed by Baccin 2019 (via LIANA), CellTalkDB, Cellinker (via LIANA), ConnectomeDB2025, EMBRACE (via LIANA), ICELLNET (via LIANA), ICELLNET v2, LIANA consensus, LRdb, NicheNet v2, OmniPath ligrecextra, Ramilowski 2015, connectomeDB2020, iTALK; ECM interaction; secreted ligand; literature supported; PMID 10950950, 33961781
HAS2 (Hyaluronan synthase 2): listed by Baccin 2019 (via LIANA), CellTalkDB, EMBRACE (via LIANA), HPMR (via LIANA), LIANA consensus, LRdb, NicheNet v1, NicheNet v2, OmniPath ligrecextra, Ramilowski 2015, Raredon 2019, connectomeDB2020, iTALK; plasma membrane ligand; literature supported; stimulation; Matrix (assorted); PMID 1694723
MMP9 (Matrix metalloproteinase-9): listed by Baccin 2019 (via LIANA), CellTalkDB, Cellinker (via LIANA), ConnectomeDB2025, EMBRACE (via LIANA), LIANA consensus, LRdb, NicheNet v1, NicheNet v2, OmniPath ligrecextra, Ramilowski 2015, connectomeDB2020, iTALK; secreted ligand; inferred from the human pair; literature supported; predicted; PMID 10652271, 17912438, 16189514
COL14A1 (Collagen alpha-1(XIV) chain): listed by Baccin 2019 (via LIANA), CellTalkDB, Cellinker (via LIANA), ConnectomeDB2025, EMBRACE (via LIANA), LIANA consensus, LRdb, NicheNet v2, OmniPath ligrecextra, Ramilowski 2015, connectomeDB2020, iTALK; secreted ligand; literature supported; PMID 8986622, 16189514
MMP7 (Matrilysin): listed by Baccin 2019 (via LIANA), CellTalkDB, Cellinker (via LIANA), ConnectomeDB2025, LIANA consensus, LRdb, NicheNet v2, OmniPath ligrecextra, Ramilowski 2015, connectomeDB2020, iTALK; secreted ligand; literature supported; PMID 11825873, 16189514
FGF1 (Fibroblast growth factor 1): listed by Baccin 2019 (via LIANA), CellTalkDB, ConnectomeDB2025, EMBRACE (via LIANA), LIANA consensus, LRdb, OmniPath ligrecextra, Ramilowski 2015, connectomeDB2020, iTALK; secreted ligand; putative; growth factor; PMID 29812912
MADCAM1 (Mucosal addressin cell adhesion molecule 1): listed by CellTalkDB, ConnectomeDB2025, LIANA consensus, LRdb, NicheNet v1, NicheNet v2, OmniPath ligrecextra, Ramilowski 2015, connectomeDB2020, iTALK; plasma membrane ligand; literature supported; predicted; PMID 2474557
SELE (E-selectin): listed by CellChatDB (via LIANA), CellChatDB v2, CellPhoneDB (via LIANA), Cellinker (via LIANA), ConnectomeDB2025, LIANA consensus, NicheNet v1, NicheNet v2, OmniPath ligrecextra, connectomeDB2020; SELE signalling; cell-cell contact; plasma membrane ligand; predicted; PMID 26124272, 11402070
LGALS9 (Galectin-9): listed by CellChatDB (via LIANA), CellChatDB v2, CellPhoneDB (via LIANA), CellTalkDB, Cellinker (via LIANA), ConnectomeDB2025, LIANA consensus, NicheNet v2, connectomeDB2020; GALECTIN signalling; secreted signaling; secreted ligand; inferred from the human pair; PMID 25065622, 32103204
VIM (Vimentin): listed by CellTalkDB, ConnectomeDB2025, EMBRACE (via LIANA), LIANA consensus, LRdb, OmniPath ligrecextra, Ramilowski 2015, connectomeDB2020, iTALK; secreted ligand; literature supported; PMID 22216242
MMP1 (Interstitial collagenase): listed by Baccin 2019 (via LIANA), CellTalkDB, LIANA consensus, LRdb, NicheNet v2, OmniPath ligrecextra, Ramilowski 2015, iTALK; literature supported; PMID 11381077
LPL (Lipoprotein lipase): listed by CellTalkDB, EMBRACE (via LIANA), LIANA consensus, LRdb, OmniPath ligrecextra, Ramilowski 2015, iTALK; putative; PMID 32196115
PKM (Pyruvate kinase PKM): listed by CellTalkDB, EMBRACE (via LIANA), LIANA consensus, LRdb, OmniPath ligrecextra, Ramilowski 2015, iTALK; putative; PMID 32196115
PSEN1 (Presenilin-1): listed by CellTalkDB, EMBRACE (via LIANA), LIANA consensus, LRdb, OmniPath ligrecextra, Ramilowski 2015, iTALK; putative; PMID 32196115
COL2A1 (Collagen alpha-1(II) chain): listed by CellChatDB (via LIANA), CellChatDB v2, LIANA consensus, NicheNet v1, NicheNet v2, OmniPath ligrecextra; COLLAGEN signalling; ecm-receptor; KEGG: hsa04512; stimulation
LAMA1 (Laminin subunit alpha-1): listed by CellChatDB (via LIANA), CellChatDB v2, LIANA consensus, NicheNet v1, NicheNet v2, OmniPath ligrecextra; LAMININ signalling; ecm-receptor; KEGG: hsa04512; stimulation
LAMC3 (Laminin subunit gamma-3): listed by CellChatDB (via LIANA), CellChatDB v2, LIANA consensus, NicheNet v1, NicheNet v2, OmniPath ligrecextra; LAMININ signalling; ecm-receptor; KEGG: hsa04512; stimulation
LAMA5 (Laminin subunit alpha-5): listed by CellChatDB (via LIANA), CellChatDB v2, ConnectomeDB2025, LIANA consensus, OmniPath ligrecextra; LAMININ signalling; ecm-receptor; KEGG: hsa04512; inferred from the human pair; stimulation; PMID 15256450
COL4A1 (Collagen alpha-1(IV) chain): listed by CellChatDB (via LIANA), CellChatDB v2, LIANA consensus, OmniPath ligrecextra; COLLAGEN signalling; ecm-receptor; KEGG: hsa04512; stimulation
COL4A2 (Collagen alpha-2(IV) chain): listed by CellChatDB (via LIANA), CellChatDB v2, LIANA consensus, OmniPath ligrecextra; COLLAGEN signalling; ecm-receptor; KEGG: hsa04512; stimulation
COL4A3 (Collagen alpha-3(IV) chain): listed by CellChatDB (via LIANA), CellChatDB v2, LIANA consensus, OmniPath ligrecextra; COLLAGEN signalling; ecm-receptor; KEGG: hsa04512
COL4A4 (Collagen alpha-4(IV) chain): listed by CellChatDB (via LIANA), CellChatDB v2, LIANA consensus, OmniPath ligrecextra; COLLAGEN signalling; ecm-receptor; KEGG: hsa04512; stimulation
COL4A5 (Collagen alpha-5(IV) chain): listed by CellChatDB (via LIANA), CellChatDB v2, LIANA consensus, OmniPath ligrecextra; COLLAGEN signalling; ecm-receptor; KEGG: hsa04512
COL4A6 (Collagen alpha-6(IV) chain): listed by CellChatDB (via LIANA), CellChatDB v2, LIANA consensus, OmniPath ligrecextra; COLLAGEN signalling; ecm-receptor; KEGG: hsa04512; stimulation
COL6A1 (Collagen alpha-1(VI) chain): listed by CellChatDB (via LIANA), CellChatDB v2, LIANA consensus, OmniPath ligrecextra; COLLAGEN signalling; ecm-receptor; KEGG: hsa04512; stimulation
COL6A2 (Collagen alpha-2(VI) chain): listed by CellChatDB (via LIANA), CellChatDB v2, LIANA consensus, OmniPath ligrecextra; COLLAGEN signalling; ecm-receptor; KEGG: hsa04512; stimulation
COL6A3 (Collagen alpha-3(VI) chain): listed by CellChatDB (via LIANA), CellChatDB v2, LIANA consensus, OmniPath ligrecextra; COLLAGEN signalling; ecm-receptor; KEGG: hsa04512; stimulation
COL6A5 (Collagen alpha-5(VI) chain): listed by CellChatDB (via LIANA), CellChatDB v2, LIANA consensus, OmniPath ligrecextra; COLLAGEN signalling; ecm-receptor; KEGG: hsa04512
COL6A6 (Collagen alpha-6(VI) chain): listed by CellChatDB (via LIANA), CellChatDB v2, LIANA consensus, OmniPath ligrecextra; COLLAGEN signalling; ecm-receptor; KEGG: hsa04512; stimulation
COL9A1 (Collagen alpha-1(IX) chain): listed by CellChatDB (via LIANA), CellChatDB v2, LIANA consensus, OmniPath ligrecextra; COLLAGEN signalling; ecm-receptor; KEGG: hsa04512
COL9A2 (Collagen alpha-2(IX) chain): listed by CellChatDB (via LIANA), CellChatDB v2, LIANA consensus, OmniPath ligrecextra; COLLAGEN signalling; ecm-receptor; KEGG: hsa04512
COL9A3 (Collagen alpha-3(IX) chain): listed by CellChatDB (via LIANA), CellChatDB v2, LIANA consensus, OmniPath ligrecextra; COLLAGEN signalling; ecm-receptor; KEGG: hsa04512
LAMA2 (Laminin subunit alpha-2): listed by CellChatDB (via LIANA), CellChatDB v2, LIANA consensus, OmniPath ligrecextra; LAMININ signalling; ecm-receptor; KEGG: hsa04512; stimulation
LAMA3 (Laminin subunit alpha-3): listed by CellChatDB (via LIANA), CellChatDB v2, LIANA consensus, OmniPath ligrecextra; LAMININ signalling; ecm-receptor; KEGG: hsa04512; stimulation
LAMA4 (Laminin subunit alpha-4): listed by CellChatDB (via LIANA), CellChatDB v2, LIANA consensus, OmniPath ligrecextra; LAMININ signalling; ecm-receptor; KEGG: hsa04512; stimulation
LAMB1 (Laminin subunit beta-1): listed by CellChatDB (via LIANA), CellChatDB v2, LIANA consensus, OmniPath ligrecextra; LAMININ signalling; ecm-receptor; KEGG: hsa04512; stimulation
LAMB2 (Laminin subunit beta-2): listed by CellChatDB (via LIANA), CellChatDB v2, LIANA consensus, OmniPath ligrecextra; LAMININ signalling; ecm-receptor; KEGG: hsa04512; stimulation
LAMB3 (Laminin subunit beta-3): listed by CellChatDB (via LIANA), CellChatDB v2, LIANA consensus, OmniPath ligrecextra; LAMININ signalling; ecm-receptor; KEGG: hsa04512; stimulation
LAMC1 (Laminin subunit gamma-1): listed by CellChatDB (via LIANA), CellChatDB v2, LIANA consensus, OmniPath ligrecextra; LAMININ signalling; ecm-receptor; KEGG: hsa04512; stimulation
LAMC2 (Laminin subunit gamma-2): listed by CellChatDB (via LIANA), CellChatDB v2, LIANA consensus, OmniPath ligrecextra; LAMININ signalling; ecm-receptor; KEGG: hsa04512; stimulation
PRG4 (Proteoglycan 4): listed by CellTalkDB, ConnectomeDB2025, LIANA consensus, NicheNet v2; PMID 30157934, 25708025
SIGLEC15 (Sialic acid-binding Ig-like lectin 15): listed by CellPhoneDB v5, ConnectomeDB2025, ICELLNET v2, OmniPath ligrecextra; ligand-receptor; PMID 31900164, 34328657
ADAM10 (Disintegrin and metalloproteinase domain-containing protein 10): listed by CellTalkDB, LIANA consensus, NicheNet v2; PMID 18971959
TIMP2 (Metalloproteinase inhibitor 2): listed by CellTalkDB, LIANA consensus, NicheNet v2; PMID 14871815
TIMP3 (Metalloproteinase inhibitor 3): listed by CellTalkDB, LIANA consensus, NicheNet v2; PMID 14871815
VEGFA (Vascular endothelial growth factor A, long form): listed by Cellinker (via LIANA), ConnectomeDB2025, LIANA consensus; PMID 26181364, 27834687
HAS1 (Hyaluronan synthase 1): listed by Cellinker (via LIANA), NicheNet v2
MIF (Macrophage migration inhibitory factor): listed by CellTalkDB, NicheNet v2; PMID 30682543
MMP14 (Matrix metalloproteinase-14): listed by Cellinker (via LIANA), NicheNet v2
ANXA1 (Annexin A1): listed by NicheNet v1; predicted
ARF1 (ADP-ribosylation factor 1): listed by NicheNet v1; predicted
BGN (Biglycan): listed by ConnectomeDB2025; inferred from the human pair; PMID 30712922
C1QA (Complement C1q subcomponent subunit A): listed by ConnectomeDB2025; PMID 32894219
C1QB (Complement C1q subcomponent subunit B): listed by ConnectomeDB2025; PMID 32894219
C1QC (Complement C1q subcomponent subunit C): listed by ConnectomeDB2025; PMID 32894219
CALR (Calreticulin): listed by NicheNet v1; predicted
CD6 (T-cell differentiation antigen CD6): listed by ConnectomeDB2025; PMID 37820034
DMP1 (Dentin matrix acidic phosphoprotein 1): listed by ConnectomeDB2025; PMID 11825898
DSG2 (Desmoglein-2): listed by NicheNet v1; predicted
FGFR2 (Fibroblast growth factor receptor 2): listed by CellPhoneDB (via LIANA)
GPNMB (Transmembrane glycoprotein NMB): listed by ConnectomeDB2025; inferred from the human pair; PMID 29519253
GSTP1 (Glutathione S-transferase P): listed by NicheNet v1; predicted
HMGB2 (High mobility group protein B2): listed by NicheNet v1; predicted
ICAM2 (Intercellular adhesion molecule 2): listed by NicheNet v1; predicted
ITGA4 (Integrin alpha-4): listed by NicheNet v1; predicted
KDR (Vascular endothelial growth factor receptor 2): listed by Cellinker (via LIANA)
MET (Hepatocyte growth factor receptor): listed by Cellinker (via LIANA)
PLAU (Urokinase-type plasminogen activator): listed by NicheNet v1; predicted
PTPRC (Receptor-type tyrosine-protein phosphatase C): listed by NicheNet v1; predicted
RTN4 (Reticulon-4): listed by NicheNet v1; predicted
SRGN (Serglycin): listed by Cellinker (via LIANA)
TYROBP (TYRO protein tyrosine kinase-binding protein): listed by OmniPath ligrecextra